Candidate Homo sapiens genes, from OCR of the figure and alias matching: SH2B1, BAX, BCL2

Caption: Overview of the p38 MAPK pathway and its relevance
Paper: SH2B1 promotes apoptosis in diabetic cataract via p38 MAPK pathway. Xiaohui Jiang, et al. iScience. 2025 Feb 21;28(2). PMC11786761, F9
Pathway figure: SH2B1 promotes apoptosis in diabetic cataract via p38 MAPK pathway
